RHEA:53388: 5alpha-dihydrotestosterone 17-O-(beta-D-glucuronate) + UDP-alpha-D-glucuronate = 5alpha-dihydrotestosterone 17-O-[beta-D-glucuronosyl-(1->2)-glucuronate] + UDP + H(+)

Left side:
- 5alpha-dihydrotestosterone 17-O-(beta-D-glucuronate) [5α-dihydrotestosterone 17-O-(β-D-glucuronide)(1−)]: CHEBI:136914; formula C25H37O8, charge -1; SMILES C[C@]12CCC(=O)C[C@@H]1CC[C@@H]1[C@@H]2CC[C@]2(C)[C@@H](O[C@@H]3O[C@H](C(=O)[O-])[C@@H](O)[C@H](O)[C@H]3O)CC[C@@H]12
- UDP-alpha-D-glucuronate [UDP-α-D-glucuronate(3−)]: CHEBI:58052; formula C15H19N2O18P2, charge -3; SMILES O=C([O-])[C@H]1O[C@H](OP(=O)([O-])OP(=O)([O-])OC[C@H]2O[C@@H](n3ccc(=O)[nH]c3=O)[C@H](O)[C@@H]2O)[C@H](O)[C@@H](O)[C@@H]1O
Right side:
- 5alpha-dihydrotestosterone 17-O-[beta-D-glucuronosyl-(1->2)-glucuronate] [5α-dihydrotestosterone 17-O-[β-D-glucuronosyl-(1→2)-glucuronide](2−)]: CHEBI:136916; formula C31H44O14, charge -2; SMILES C[C@]12CCC(=O)C[C@@H]1CC[C@@H]1[C@@H]2CC[C@]2(C)[C@@H](O[C@@H]3O[C@H](C(=O)[O-])[C@@H](O)[C@H](O)[C@H]3O[C@@H]3O[C@H](C(=O)[O-])[C@@H](O)[C@H](O)[C@H]3O)CC[C@@H]12
- UDP [UDP(3−)]: CHEBI:58223; formula C9H11N2O12P2, charge -3; SMILES O=c1ccn([C@@H]2O[C@H](COP(=O)([O-])OP(=O)([O-])[O-])[C@@H](O)[C@H]2O)c(=O)[nH]1
- H(+) [hydron]: CHEBI:15378; formula H, charge 1; SMILES [H+]
Reaction SMILES (left to right): [H][C@@]12CC[C@]3([H])[C@]([H])(CC[C@]4(C)[C@@H](O[C@@H]5O[C@H](C(=O)[O-])[C@@H](O)[C@H](O)[C@H]5O)CC[C@@]34[H])[C@@]1(C)CCC(=O)C2.O=C1C=CN([C@@H]2O[C@H](COP(=O)([O-])OP(=O)([O-])O[C@H]3O[C@H](C(=O)[O-])[C@@H](O)[C@H](O)[C@H]3O)[C@@H](O)[C@H]2O)C(=O)N1>>[H][C@@]12CC[C@]3([H])[C@]([H])(CC[C@]4(C)[C@@H](O[C@@H]5O[C@H](C(=O)[O-])[C@@H](O)[C@H](O)[C@H]5O[C@@H]5O[C@H](C(=O)[O-])[C@@H](O)[C@H](O)[C@H]5O)CC[C@@]34[H])[C@@]1(C)CCC(=O)C2.O=C1C=CN([C@@H]2O[C@H](COP(=O)([O-])OP(=O)([O-])[O-])[C@@H](O)[C@H]2O)C(=O)N1.[H+]
Status: approved, chemically balanced.
Gene Ontology function: GO:0015020 glucuronosyltransferase activity
Specific form of: alcohol glucuronate acceptor + UDP-alpha-D-glucuronate = a beta-D-glucuronoside + UDP + H(+) (RHEA:63692)

Enzymes curated in Swiss-Prot (2 proteins, 2 organisms):
- Homo sapiens (Human): UGT1A8, UDP-glucuronosyltransferase 1A8 (Q9HAW9; physiological direction left-to-right; experimental; PMID:16595710)
- Rattus norvegicus (Rat): Ugt1a8, UDP-glucuronosyltransferase 1A8 (Q64634; physiological direction left-to-right; by similarity)

Literature: PMID:16595710
